Ptpn4 (MGI:MGI:1099792)
Organism: Mus musculus
Type: Gene Ontology causal activity model

Annotated activities:
- Ptpn4 has glutamate receptor binding; input Grin2a; occurs in hippocampus [PMID 33158444]
- Ptpn4 has glutamate receptor binding; input Grin2b; occurs in hippocampus [PMID 33158444]
- Ptpn4 acts causally upstream of or within peptidyl-tyrosine phosphorylation (occurs in postsynaptic density; output PR:000046192) [PMID 33158444]
- Ptpn4 has non-membrane spanning protein tyrosine phosphatase activity [PMID 11054567]
Other statements:
- Ptpn4 (located in membrane (part of hippocampus)) [PMID 33158444]